RAGE pathway activation and function in chronic kidney disease and COVID-19
RAGE pathway activation and function in chronic kidney disease and COVID-19. Colleen S. Curran, et al. Front Med (Lausanne). 2022;9:970423. PMC9395689, F6

RAGE signaling in endothelial cells and leukocytes. (1) Increased circulating calprotectin-positive monocytes and neutrophils and increased serum calprotectin levels are characteristic of CKD. (2) Priming endothelial cells with AGE prior to stimulation with calprotectin increases the production of chemokines CCL2 and IL-6. (3) S100A9 induces leukocyte cell surface expression of Mac-1. (4) Calprotectin activation of RAGE and Ang II activation of the Ang II type I receptor (AT1R) induces NF-kB and increased cell surface expression of intracellular adhesion molecule (ICAM)-1, which enhances leukocyte adhesion to Mac-1. (5) Ang II-induced NF-kB promotes the expression and production of AT1R, RAGE, DIAPH1, and HMGB1. (6) Ang II induces endothelial permeability by inducing the phosphorylation of Src in a RAGE- and DIAPH1-dependent manner. (7) Blocking AT1R with an AT1R blocker, losartan, or RAGE with soluble RAGE (sRAGE) reduces endothelial permeability, which facilitates leukocyte diapedesis and extravasation.

Text mining of the figure suggests these Homo sapiens genes: CCL2, ICAM1, HMGB1, DIAPH1
Text mining of the figure suggests these Mus musculus genes: Ccl2, Hmgb1, Diaph1
